Text mining of the figure suggests these Homo sapiens genes: WEE1, CDC25C, STMN1, PLK1

Caption: Proposed synergistic pathway to mitotic cell death in cells treated with a combination of paclitaxel and gefitinib or the PLK1 inhibitor BI2536. When cells are treated with gefitinib in combination with paclitaxel, the up-regulation of the active form of CDC25C enhances the transition of cells through G2 phase and into M phase by activating cdc2 via dephosphorylation. p53 normally suppresses CDC25C and enhances the G2/M checkpoint. However, this suppression is lost in p53 null Hec50co cells. In absence of functional p53, p38 MAPK signaling through MK2 is the primary mechanism which inhibits CDC25C under baseline conditions; however, in the presence of gefitinib and paclitaxel, CDC25C activity is further enhanced. PLK1 is required for both the G2/M phase transition and mitosis, and the effects of BI2536 in this study are most likely due inhibiting PLK1 in mitosis.
Paper: Induction of Mitotic Cell Death by Overriding G2/M Checkpoint in Endometrial Cancer Cells with Non-functional p53. Xiangbing Meng, et al. Gynecol Oncol. ;128(3):461-469. PMC3612022, F6
Pathway figure: Proposed synergistic pathway to mitotic cell death in cells treated with a combination of paclitaxel and gefitinib or the PLK1 inhibitor BI2536
